Caption: State of the knowledge on the biosynthetic pathway from GGPP to CA, CO and PA before this study. The terpene synthases CPS and MiS cyclize GGPP to miltiradiene, which spontaneously oxidizes to abietatriene. Ferruginol synthases oxidize abietatriene to ferruginol. A further intermediate is presumed to be 11-hydroxyferruginol. Oxidations at the C20 position should lead to pisiferic acid (PA) from ferruginol and to carnosic acid (CA) from 11-hydroxyferruginol. Further oxidation of CA at the C7 position results in carnosol.
Paper: Elucidation of the biosynthesis of carnosic acid and its reconstitution in yeast. Ulschan Scheler, et al. Nat Commun. 2016;7:12942. PMC5059481, F1
Pathway figure: Elucidation of the biosynthesis of carnosic acid and its reconstitution in yeast
